2-polyprenyl-6-hydroxyphenyl methylase / 3-demethylubiquinone-9 3-methyltransferase
KEGG ortholog K00568
Symbol: ubiG
EC: 2.1.1.222, 2.1.1.64

Reactions catalysed
- 2-Octaprenyl-6-hydroxyphenol + S-Adenosyl-L-methionine <=> 2-Octaprenyl-6-methoxyphenol + S-Adenosyl-L-homocysteine (R04988)
- 2-Polyprenyl-6-hydroxyphenol + S-Adenosyl-L-methionine <=> 2-Polyprenyl-6-methoxyphenol + S-Adenosyl-L-homocysteine (R08769)
- S-Adenosyl-L-methionine + 3-Demethylubiquinol <=> S-Adenosyl-L-homocysteine + Ubiquinol (R12657)
- 2-Octaprenyl-3-methyl-5-hydroxy-6-methoxy-1,4-benzoquinone + S-Adenosyl-L-methionine <=> Ubiquinone-8 + S-Adenosyl-L-homocysteine (R05614)

Pathways
- Ubiquinone and other terpenoid-quinone biosynthesis (map00130)
- Metabolic pathways (map01100)
- Biosynthesis of secondary metabolites (map01110)
- Biosynthesis of cofactors (map01240)

Modules
- Ubiquinone biosynthesis, prokaryotes, chorismate (+ polyprenyl-PP) => ubiquinol (M00117)
- Ubiquinone biosynthesis, O2-independent, prokaryotes, chorismate (+ polyprenyl-PP) => ubiquinol (M00989)

Functional classification
- Enzymes > 2. Transferases > 2.1  Transferring one-carbon groups > 2.1.1  Methyltransferases > 2.1.1.64  3-demethylubiquinol 3-O-methyltransferase
- Enzymes > 2. Transferases > 2.1  Transferring one-carbon groups > 2.1.1  Methyltransferases > 2.1.1.222  2-polyprenyl-6-hydroxyphenol methylase

Genes in model organisms
- Escherichia coli K-12 MG1655: ubiG
- Pseudomonas aeruginosa PAO1: ubiG

Cross-references
- COG: COG2227
- GO: 0061542

References
- Poon WW et al. Yeast and rat Coq3 and Escherichia coli UbiG polypeptides catalyze both O-methyltransferase steps in coenzyme Q biosynthesis. J Biol Chem 274:21665-72 (1999) doi:10.1074/jbc.274.31.21665
